MNXR155708: Transport of Decadienoyl Carnitine into the Extra Cellular Space

Reaction: (4S)-4-[(2E,4Z)-2,4-Decadienoyloxy]-4-(trimethylammonio)butanoate [side 1] = (4S)-4-[(2E,4Z)-2,4-Decadienoyloxy]-4-(trimethylammonio)butanoate [side 2]
Mass and charge balanced. Transport between compartments.

The same reaction in each source database:
- BiGG DECDICRNe (Transport of Decadienoyl Carnitine into the Extra Cellular Space): Decadienoyl Carnitine [extracellular] = Decadienoyl Carnitine [cytosol]
- BiGG EX_decdicrn_e (Exchange of Decadienoyl Carnitine): Decadienoyl Carnitine [model boundary] = Decadienoyl Carnitine [extracellular]
- VMH DECDICRNe: decadienoyl carnitine [cytosol] => decadienoyl carnitine [extracellular]
- VMH DECDICRNtr: decadienoyl carnitine [extracellular] => decadienoyl carnitine [cytosol]
